BNC2 (basonuclin 2)
Signalling relations curated in SPIKE. Organism: Homo sapiens.

- Interacts with: RBM10 (IP) [PMID 16713569]; CTBP2 (IP) [PMID 16713569]